Pathway figure: Overview of crosstalk pathways associated with renal fibrosis and inflammation
Paper: Diverse Role of TGF-β in Kidney Disease. Yue-Yu Gu, et al. Front Cell Dev Biol. 2020;8:123. PMC7093020, FIGURE 2
Automatic matches of the figure's words to Homo sapiens gene names (unchecked): EGF, TGFA, IL18, EGFR, SMAD7, SMAD2, SMAD1, SMURF2

Caption: The overview of crosstalk pathways associated with renal fibrosis and inflammation. Many stress molecules such as TGF-β1, EGF, TGF-α, ROS, AGEs, and Ang II can activate individual pathways and interact with TGF-β/Smad signaling pathway to regulate renal fibrosis and inflammation. Among TGF-β super family, the BMP signaling negatively regulates TGF-β/Smad signaling. In TGF-β/Smad signaling, Smad7 inhibits the phosphorylation of TβRI and R-Smads via ubiquitin degradation mechanism. Meanwhile, Smad7 also alleviates renal inflammatory by inducing IκBα, therefore inhibiting NF-κB-driven inflammation. AGEs, advanced glycation end products; RAGE, receptor for AGE; Ang II, angiotensin II; AT1/2, Ang II receptor 1 and 2; NF-κB, nuclear factor κ-light-chain-enhancer of activated B cells; EGF, epidermal growth factor; EGFR, EGF receptor; c-Src, proto-oncogene tyrosine-protein kinase Src; ROS, reactive oxygen species; BMP, bone morphogenic protein; ALK, activin receptor-like kinases; TNF-α, tumor necrosis factor α; TNFR, TNF receptor; IL-1, Interleukin 1; IL-1R, IL-1 receptor; Nox, NADPH oxidase.
